Curated chemical-gene interactions, Comparative Toxicogenomics Database
Organism: Mesocricetus auratus

The compound results in decreased activity of protein:
- CYP7A1, CYP7B1, CYP8B1, HMGCR (PMID 14614521)

The compound results in decreased expression of protein:
- SCARB1 (PMID 14614521)

The compound results in increased expression of protein:
- SCARB1 (PMID 14614521)

Compound: 27-hydroxycholesterol (MeSH C076996)
